MNXR188922: Thiamine-phosphate diphosphorylase

Reaction: 4-amino-2-methyl-5-(diphosphooxymethyl)pyrimidine (MNXM1101289) + H(+) (MNXM1) + 4-methyl-5-(2-phosphooxyethyl)-thiazole (MNXM960) = diphosphate (MNXM11) + thiamine phosphate (MNXM662)
Mass and charge balanced.
Compounds:
- 4-amino-2-methyl-5-(diphosphooxymethyl)pyrimidine (MNXM1101289; chebi:57841), C6H8N3O7P2, charge -3, SMILES CC1=NC(N)=C(COP(=O)([O-])OP(=O)([O-])[O-])C=N1
- H(+) (MNXM1; mnx:PROTON), H, charge 1, SMILES [H+]
- 4-methyl-5-(2-phosphooxyethyl)-thiazole (MNXM960; chebi:58296), C6H8NO4PS, charge -2, SMILES CC1=C(CCOP(=O)([O-])[O-])SC=N1
- diphosphate (MNXM11; chebi:33019), HO7P2, charge -3, SMILES [H]OP(=O)([O-])OP(=O)([O-])[O-]
- thiamine phosphate (MNXM662; chebi:37575), C12H16N4O4PS, charge -1, SMILES CC1=NC(N)=C(C[N+]2=CSC(CCOP(=O)([O-])[O-])=C2C)C=N1
EC numbers: 2.5.1.3 (thiamine phosphate synthase)

The same reaction in each source database:
- BiGG TMPPP (Thiamine-phosphate diphosphorylase): Diphosphate + Thiamin monophosphate = 2-Methyl-4-amino-5-hydroxymethylpyrimidine diphosphate + 4-Methyl-5-(2-phosphoethyl)-thiazole + H+
- KEGG R03223 (2-methyl-4-amino-5-hydroxymethylpyrimidine-diphosphate:4-methyl-5-(2-phosphoethyl)-thiazole 2-methyl-4-aminopyridine-5-methenyltransferase): 4-Amino-5-hydroxymethyl-2-methylpyrimidine diphosphate + 4-Methyl-5-(2-phosphooxyethyl)thiazole <=> Diphosphate + Thiamin monophosphate
- MetaCyc THI-P-SYN-RXN: 4-methyl-5-(2-phosphooxyethyl)thiazole + 4-amino-2-methyl-5-(diphosphooxymethyl)pyrimidine + H+ => thiamine phosphate + diphosphate
- Rhea 22328: 4-methyl-5-(2-phosphooxyethyl)-thiazole + 4-amino-2-methyl-5-(diphosphooxymethyl)pyrimidine + H(+) = thiamine phosphate + diphosphate
- SABIO-RK 3049: 2-Methyl-4-amino-5-hydroxymethylpyrimidine diphosphate + 4-Methyl-5-(2-phosphoethyl)-thiazole = Diphosphate + Thiamine monophosphate
- ModelSEED rxn02305 (2-methyl-4-amino-5-hydroxymethylpyrimidine-diphosphate:4-methyl-5-(2-phosphoethyl)-thiazole 2-methyl-4-aminopyridine-5-methenyltransferase; (2-phosphoethyl)-thiazole; 2-Methyl-4-amino-5-hydroxymethylpyrimidine-diphosphate:4-methyl-5-; 2-methyl-4-amino-5-hydroxymethylpyrimidine-diphosphate:4-methyl-5-(2-phosphoethyl)thiazole 2-methyl-4-aminopyrimidine-5-methenyltransferase; 2-methyl-4-aminopyridine-5-methenyltransferase; R03223; TMP diphosphorylase; TMP pyrophosphorylase; TMP-PPase; Thiamine-phosphate diphosphorylase; Thiamine-phosphate synthase; thiamin-phosphate pyrophosphorylase; thiamine monophosphate pyrophosphorylase; thiamine phosphate pyrophosphorylase; thiamine-phosphate diphosphorylase; thiamine-phosphate pyrophosphorylase; thiamine-phosphatediphosphorylase): H+ + 4-Methyl-5--2-phosphoethyl-thiazole + 4-Amino-2-methyl-5-diphosphomethylpyrimidine = PPi + Thiamine phosphate
- ModelSEED rxn29006 (TMP-PPase; (2-phosphoethyl)-thiazole; 2-Methyl-4-amino-5-hydroxymethylpyrimidine-diphosphate:4-methyl-5-; 2-methyl-4-amino-5-hydroxymethylpyrimidine-diphosphate:4-methyl-5-(2-phosphoethyl)-thiazole 2-methyl-4-aminopyridine-5-methenyltransferase; 2-methyl-4-amino-5-hydroxymethylpyrimidine-diphosphate:4-methyl-5-(2-phosphoethyl)thiazole 2-methyl-4-aminopyrimidine-5-methenyltransferase; 2-methyl-4-aminopyridine-5-methenyltransferase; THI-P-SYN-RXN.d; TMP diphosphorylase; TMP pyrophosphorylase; Thiamine-phosphate diphosphorylase; Thiamine-phosphate synthase; thiamin-phosphate pyrophosphorylase; thiamine monophosphate pyrophosphorylase; thiamine phosphate pyrophosphorylase; thiamine-phosphate diphosphorylase; thiamine-phosphate pyrophosphorylase; thiamine-phosphatediphosphorylase): H+ + 4-Methyl-5--2-phosphoethyl-thiazole + 4-Amino-2-methyl-5-diphosphomethylpyrimidine = PPi + Thiamine phosphate
